MCO6 (SGD:S000028522)
Organism: Saccharomyces cerevisiae S288C
Type: Gene Ontology causal activity model

Annotated activities:
- MCO6 has no recorded molecular function [no data found: GO_REF:0000015]
Other statements:
- MCO6 (located in mitochondrial outer membrane) [high throughput direct assay: PMID 28658629]
- MCO6 (located in mitochondrion) [high throughput direct assay: PMID 26928762]
- MCO6 (part of SAM complex) [direct assay: PMID 38377000]